A biochemical reaction

[Equation]
Hexahomomethionine + 2 [Reduced NADPH---hemoprotein reductase] + 2 Oxygen <=> 9-Methylthiononanaldoxime + 2 [Oxidized NADPH---hemoprotein reductase] + CO2 + 3 H2O

[Compounds]
- H2O (C00001, H2O)
- Oxygen (C00007, O2)
- CO2 (C00011, CO2)
- [Reduced NADPH---hemoprotein reductase] (C03024)
- [Oxidized NADPH---hemoprotein reductase] (C03161)
- Hexahomomethionine (C17233, C11H23NO2S)
- 9-Methylthiononanaldoxime (C17253, C10H21NOS)

[Substrate-product pairs]
- Hexahomomethionine / 9-Methylthiononanaldoxime (RC02295)

[Pathways]
- Glucosinolate biosynthesis (map00966)
- 2-Oxocarboxylic acid metabolism (map01210)

The reaction described above: hexahomomethionine,[NADPH---hemoprotein reductase]:oxygen oxidoreductase
KEGG reaction R08675

[Enzymes]
- homomethionine N-monooxygenase (EC 1.14.14.42)

[Orthologs]
- homomethionine N-monooxygenase (CYP79F1, K12154): Arabidopsis CYP79F1
- homomethionine N-monooxygenase (CYP79F2, K12155): Arabidopsis CYP79F2

[Comment]
- multi-step reaction (similar to R10671, R00730+R04460+R07190)

[Cross-references]
- RHEA: 33298
